Reaction: Taurochenodeoxycholic acid 3-sulfate [side 1] + H(+) [side 2] + ADP [side 2] + phosphate [side 2] = Taurochenodeoxycholic acid 3-sulfate [side 2] + ATP [side 2] + H2O [side 2]
Mass and charge balanced. Transport between compartments.

The same reaction in each source database:
- BiGG: ADP C10H12N5O10P2 [cytosol] + H+ [cytosol] + Phosphate [cytosol] + Taurochenodeoxycholic acid 3-sulfate [extracellular] = ATP C10H12N5O13P3 [cytosol] + H2O H2O [cytosol] + Taurochenodeoxycholic acid 3-sulfate [cytosol]

Names: Taurochenodeoxycholic acid 3-sulfate ABC bile acid transporter

Source identifiers: BiGG TCDCA3Sabc
MetaNetX MNXR162916
